Organism: Homo sapiens
Modification: cleavage

Substrates and sites (the sources may list a subunit or partner of the modifying enzyme):
- APOH: Lys336 [SIGNOR; PMID 9596664]
- CP: Arg500 [HPRD; PMID 146197, 6582496]
- F2R: Lys32 [SIGNOR; PMID 10978167]; Arg41 [SIGNOR; PMID 10978167]; Arg70 [SIGNOR; PMID 10978167]; Lys76 [SIGNOR; PMID 10978167]
- F2RL1: Arg36 [HPRD; PMID 10978167, 12604689, 9020112]
- IGFBP3: Arg124 [HPRD; PMID 7538844, 8843739]
- PLAT: Arg310 [SIGNOR; PMID 1447176]

Enzyme: PLG
Protein name: Plasminogen